A glycan

## Properties
* Composition: (Glc)1 (GlcNAc)1 (Gro)2 (ManNAc)1 (*)1 (P)2 (PP-Und)1

## Pathways
* Teichoic acid biosynthesis (map00552)

This glycan is alpha-Glycosylated WTA.
KEGG glycan G13167
Also called: (Glc)1 (GlcNAc)1 (Gro)2 (ManNAc)1 (*)1 (P)2 (PP-Und)1

## Comment
* Same as: C22412

## References
* Brown S et al. Wall teichoic acids of gram-positive bacteria. Annu Rev Microbiol 67:313-36 (2013) PMID:24024634
